EC 1.1.1.141, 15-hydroxyprostaglandin dehydrogenase (NAD+) (SABIO-RK enzyme)
Other names: (5Z,13E,15S)-11alpha,15-dihydroxy-9-oxoprost-5,13-dienoate:NAD+ 15-oxidoreductase; NAD+-dependent 15-hydroxyprostaglandin dehydrogenase (type I); PGDH; 11alpha,15-dihydroxy-9-oxoprost-13-enoate:NAD+ 15-oxidoreductase; 15-OH-PGDH; 15-hydroxyprostaglandin dehydrogenase; 15-hydroxyprostanoic dehydrogenase; NAD+-specific 15-hydroxyprostaglandin dehydrogenase; prostaglandin dehydrogenase; 15-hydroxyprostaglandin dehydrogenase (NAD+); (5Z,13E)-(15S)-11alpha,15-dihydroxy-9-oxoprost-13-enoate:NAD+ 15-oxidoreductase
Class: Oxidoreductases > Acting on the CH-OH group of donors > With NAD(+) or NADP(+) as acceptor

Reactions measured:
- NAD+ + Prostaglandin E2 <-> NADH + H+ + (5Z,13E)-11alpha-Hydroxy-9,15-dioxoprost-13-enoate
- NADP+ + Prostaglandin E2 <-> H+ + NADPH + (5Z,13E)-11alpha-Hydroxy-9,15-dioxoprost-13-enoate
- NAD+ + Prostaglandin E2 methyl ester <-> NADH + H+ + 15-Keto-prostaglandin E2 methyl ester